Osmoregulated periplasmic glucan (OPG) biosynthesis in Xanthomonas oryzae pv. oryzae (strain KACC10331 / KXO85)

Class: Glycan metabolism

Member: Glucans biosynthesis protein D, gene opgD (XOO0239), UniProt Q5H6C7
  Location: Periplasm
  Function: Probably involved in the control of the structural glucose backbone of osmoregulated periplasmic glucans (OPGs).
  Evidence for the pathway: by sequence model
